MNXR193523: reaction in the MetaNetX namespace

Reaction: UDP-N-acetyl-alpha-D-galactosamine + alpha-L-Rha-(1->3)-alpha-D-GlcNAc-PP-Und = UDP + beta-D-GalNAc-(1->4)-alpha-L-Rha-(1->3)-alpha-D-GlcNAc-PP-undecaprenol + H(+)
Mass and charge balanced.
EC numbers: 2.4.1

The same reaction in each source database:
- MetaCyc RXN-21913: UDP-N-acetyl-alpha-D-galactosamine + alpha-L-Rha-(1->3)-alpha-D-GlcNAc-PP-Und => UDP + beta-D-GalNAc-(1->4)-alpha-L-Rha-(1->3)-alpha-D-GlcNAc-PP-undecaprenol + H+
